titanium dioxide (part 8 of 13)
Mus musculus, Comparative Toxicogenomics Database, MeSH C009495

- [titanium dioxide co-treated with Azoxymethane co-treated with Dextran Sulfate] results in increased expression of FZD5 mRNA (PMID 29950665)
- [titanium dioxide co-treated with Azoxymethane co-treated with Dextran Sulfate] results in decreased expression of FZD6 mRNA (PMID 29950665)
- [titanium dioxide co-treated with Azoxymethane co-treated with Dextran Sulfate] results in decreased expression of FZD7 mRNA (PMID 29950665)
- [titanium dioxide co-treated with Azoxymethane co-treated with Dextran Sulfate] results in increased expression of FZD8 mRNA (PMID 29950665)
- Resveratrol inhibits the reaction [titanium dioxide results in increased expression of G0S2 mRNA] (PMID 31298478)
- [titanium dioxide co-treated with Azoxymethane co-treated with Dextran Sulfate] results in decreased expression of G6PC1 mRNA (PMID 29950665)
- [titanium dioxide co-treated with Azoxymethane co-treated with Dextran Sulfate] results in decreased expression of GABBR1 mRNA (PMID 29950665)
- [titanium dioxide co-treated with Azoxymethane co-treated with Dextran Sulfate] results in increased expression of GABRA2 mRNA (PMID 29950665)
- [titanium dioxide co-treated with Azoxymethane co-treated with Dextran Sulfate] results in increased expression of GABRA5 mRNA (PMID 29950665)
- [titanium dioxide co-treated with Azoxymethane co-treated with Dextran Sulfate] results in increased expression of GABRB2 mRNA (PMID 29950665)
- [titanium dioxide co-treated with Azoxymethane co-treated with Dextran Sulfate] results in increased expression of GABRD mRNA (PMID 29950665)
- [titanium dioxide co-treated with Azoxymethane co-treated with Dextran Sulfate] results in decreased expression of GAD1 mRNA (PMID 29950665)
- Resveratrol inhibits the reaction [titanium dioxide results in decreased expression of GADD45A mRNA] (PMID 31298478)
- Resveratrol inhibits the reaction [titanium dioxide results in increased expression of GADD45G mRNA] (PMID 31298478)
- [titanium dioxide co-treated with Azoxymethane co-treated with Dextran Sulfate] results in increased expression of GALE mRNA (PMID 29950665)
- [titanium dioxide co-treated with Azoxymethane co-treated with Dextran Sulfate] results in increased expression of GALK2 mRNA (PMID 29950665)
- [titanium dioxide co-treated with Azoxymethane co-treated with Dextran Sulfate] results in increased expression of GALNT10 mRNA (PMID 29950665)
- [titanium dioxide co-treated with Azoxymethane co-treated with Dextran Sulfate] results in increased expression of GALNT12 mRNA (PMID 29950665)
- [titanium dioxide co-treated with Azoxymethane co-treated with Dextran Sulfate] results in decreased expression of GALNT15 mRNA (PMID 29950665)
- [titanium dioxide co-treated with Azoxymethane co-treated with Dextran Sulfate] results in decreased expression of GALNT16 mRNA (PMID 29950665)
- [titanium dioxide co-treated with Azoxymethane co-treated with Dextran Sulfate] results in decreased expression of GALNT18 mRNA (PMID 29950665)
- [titanium dioxide co-treated with Azoxymethane co-treated with Dextran Sulfate] results in decreased expression of GALNT2 mRNA (PMID 29950665)
- [titanium dioxide co-treated with Azoxymethane co-treated with Dextran Sulfate] results in increased expression of GALNT4 mRNA (PMID 29950665)
- [titanium dioxide co-treated with Azoxymethane co-treated with Dextran Sulfate] results in increased expression of GALNT5 mRNA (PMID 29950665)
- [titanium dioxide co-treated with Azoxymethane co-treated with Dextran Sulfate] results in increased expression of GALNT6 mRNA (PMID 29950665)
- [titanium dioxide co-treated with Azoxymethane co-treated with Dextran Sulfate] results in increased expression of GALNT7 mRNA (PMID 29950665)
- [titanium dioxide co-treated with Azoxymethane co-treated with Dextran Sulfate] results in increased expression of GALNTL6 mRNA (PMID 29950665)
- [titanium dioxide co-treated with Azoxymethane co-treated with Dextran Sulfate] results in decreased expression of GAST mRNA (PMID 29950665)
- Grape Seed Proanthocyanidins inhibits the reaction [titanium dioxide results in decreased expression of GCLC protein] (PMID 28780322)
- [titanium dioxide co-treated with Azoxymethane co-treated with Dextran Sulfate] results in increased expression of GCLC mRNA (PMID 29950665)
- [titanium dioxide co-treated with Azoxymethane co-treated with Dextran Sulfate] results in increased expression of GCLM mRNA (PMID 29950665)
- [titanium dioxide co-treated with Azoxymethane co-treated with Dextran Sulfate] results in increased expression of GCNT3 mRNA (PMID 29950665)
- [titanium dioxide co-treated with Azoxymethane co-treated with Dextran Sulfate] results in increased expression of GFPT1 mRNA (PMID 29950665)
- [titanium dioxide co-treated with Azoxymethane co-treated with Dextran Sulfate] results in decreased expression of GFPT2 mRNA (PMID 29950665)
- [titanium dioxide co-treated with Azoxymethane co-treated with Dextran Sulfate] results in increased expression of GFUS mRNA (PMID 29950665)
- [titanium dioxide co-treated with Azoxymethane co-treated with Dextran Sulfate] results in decreased expression of GGCT mRNA (PMID 29950665)
- [titanium dioxide co-treated with Azoxymethane co-treated with Dextran Sulfate] results in increased expression of GH mRNA (PMID 29950665)
- [titanium dioxide co-treated with Azoxymethane co-treated with Dextran Sulfate] results in decreased expression of GHRL mRNA (PMID 29950665)
- [titanium dioxide co-treated with Azoxymethane co-treated with Dextran Sulfate] results in decreased expression of GLI3 mRNA (PMID 29950665)
- [titanium dioxide co-treated with Azoxymethane co-treated with Dextran Sulfate] results in decreased expression of GLP1R mRNA (PMID 29950665)
- [titanium dioxide co-treated with Azoxymethane co-treated with Dextran Sulfate] results in increased expression of GMDS mRNA (PMID 29950665)
- [titanium dioxide co-treated with Azoxymethane co-treated with Dextran Sulfate] results in increased expression of GNA11 mRNA (PMID 29950665)
- [titanium dioxide co-treated with Azoxymethane co-treated with Dextran Sulfate] results in decreased expression of GNA12 mRNA (PMID 29950665)
- [titanium dioxide co-treated with Azoxymethane co-treated with Dextran Sulfate] results in decreased expression of GNA14 mRNA (PMID 29950665)
- [titanium dioxide co-treated with Azoxymethane co-treated with Dextran Sulfate] results in increased expression of GNA15 mRNA (PMID 29950665)
- [titanium dioxide co-treated with Azoxymethane co-treated with Dextran Sulfate] results in decreased expression of GNAZ mRNA (PMID 29950665)
- [titanium dioxide co-treated with Azoxymethane co-treated with Dextran Sulfate] results in decreased expression of GNB3 mRNA (PMID 29950665)
- [titanium dioxide co-treated with Azoxymethane co-treated with Dextran Sulfate] results in increased expression of GNE mRNA (PMID 29950665)
- [titanium dioxide co-treated with Azoxymethane co-treated with Dextran Sulfate] results in decreased expression of GNG4 mRNA (PMID 29950665)
- [titanium dioxide co-treated with Azoxymethane co-treated with Dextran Sulfate] results in decreased expression of GNG7 mRNA (PMID 29950665)
- [titanium dioxide co-treated with Azoxymethane co-treated with Dextran Sulfate] results in decreased expression of GNG8 mRNA (PMID 29950665)
- [titanium dioxide co-treated with Azoxymethane co-treated with Dextran Sulfate] results in decreased expression of GNGT2 mRNA (PMID 29950665)
- [titanium dioxide co-treated with Azoxymethane co-treated with Dextran Sulfate] results in increased expression of GNPNAT1 mRNA (PMID 29950665)
- [titanium dioxide co-treated with Azoxymethane co-treated with Dextran Sulfate] results in decreased expression of GPBAR1 mRNA (PMID 29950665)
- [titanium dioxide co-treated with Azoxymethane co-treated with Dextran Sulfate] results in decreased expression of GPC4 mRNA (PMID 29950665)
- [titanium dioxide co-treated with Azoxymethane co-treated with Dextran Sulfate] affects the expression of GPR119 mRNA (PMID 29950665)
- [titanium dioxide co-treated with Azoxymethane co-treated with Dextran Sulfate] results in decreased expression of GPR137B mRNA (PMID 29950665)
- [titanium dioxide co-treated with Azoxymethane co-treated with Dextran Sulfate] results in decreased expression of GPR137B-PS mRNA (PMID 29950665)
- [titanium dioxide co-treated with Azoxymethane co-treated with Dextran Sulfate] results in decreased expression of GPR149 mRNA (PMID 29950665)
- [titanium dioxide co-treated with Azoxymethane co-treated with Dextran Sulfate] results in increased expression of GPR15 mRNA (PMID 29950665)
- [titanium dioxide co-treated with Azoxymethane co-treated with Dextran Sulfate] results in increased expression of GPR152 mRNA (PMID 29950665)
- [titanium dioxide co-treated with Azoxymethane co-treated with Dextran Sulfate] results in increased expression of GPR165 mRNA (PMID 29950665)
- [titanium dioxide co-treated with Azoxymethane co-treated with Dextran Sulfate] results in increased expression of GPR17 mRNA (PMID 29950665)
- [titanium dioxide co-treated with Azoxymethane co-treated with Dextran Sulfate] results in decreased expression of GPR176 mRNA (PMID 29950665)
- [titanium dioxide co-treated with Azoxymethane co-treated with Dextran Sulfate] results in decreased expression of GPR20 mRNA (PMID 29950665)
- [titanium dioxide co-treated with Azoxymethane co-treated with Dextran Sulfate] results in increased expression of GPR27 mRNA (PMID 29950665)
- [titanium dioxide co-treated with Azoxymethane co-treated with Dextran Sulfate] results in increased expression of GPR37L1 mRNA (PMID 29950665)
- [titanium dioxide co-treated with Azoxymethane co-treated with Dextran Sulfate] results in increased expression of GPR39 mRNA (PMID 29950665)
- [titanium dioxide co-treated with Azoxymethane co-treated with Dextran Sulfate] results in decreased expression of GPR4 mRNA (PMID 29950665)
- [titanium dioxide co-treated with Azoxymethane co-treated with Dextran Sulfate] results in increased expression of GPR50 mRNA (PMID 29950665)
- [titanium dioxide co-treated with Azoxymethane co-treated with Dextran Sulfate] results in decreased expression of GPR83 mRNA (PMID 29950665)
- [titanium dioxide co-treated with Azoxymethane co-treated with Dextran Sulfate] results in decreased expression of GPR85 mRNA (PMID 29950665)
- [titanium dioxide co-treated with Azoxymethane co-treated with Dextran Sulfate] results in decreased expression of GPR88 mRNA (PMID 29950665)
- [titanium dioxide co-treated with Azoxymethane co-treated with Dextran Sulfate] results in decreased expression of GPRC5B mRNA (PMID 29950665)
- [titanium dioxide co-treated with Azoxymethane co-treated with Dextran Sulfate] results in decreased expression of GPRC5D mRNA (PMID 29950665)
- Grape Seed Proanthocyanidins inhibits the reaction [titanium dioxide results in increased expression of GPT protein] (PMID 28780322)
- [titanium dioxide co-treated with Azoxymethane co-treated with Dextran Sulfate] results in decreased expression of GPX3 mRNA (PMID 29950665)
- [titanium dioxide co-treated with Azoxymethane co-treated with Dextran Sulfate] results in decreased expression of GPX7 mRNA (PMID 29950665)
- [titanium dioxide co-treated with Azoxymethane co-treated with Dextran Sulfate] results in decreased expression of GPX8 mRNA (PMID 29950665)
- [titanium dioxide co-treated with Azoxymethane co-treated with Dextran Sulfate] results in decreased expression of GRB2 mRNA (PMID 29950665)
- [titanium dioxide co-treated with Azoxymethane co-treated with Dextran Sulfate] results in increased expression of GRB7 mRNA (PMID 29950665)
- [titanium dioxide co-treated with Azoxymethane co-treated with Dextran Sulfate] results in decreased expression of GRIK4 mRNA (PMID 29950665)
- [titanium dioxide co-treated with Azoxymethane co-treated with Dextran Sulfate] results in increased expression of GRIN2B mRNA (PMID 29950665)
- [titanium dioxide co-treated with Azoxymethane co-treated with Dextran Sulfate] results in decreased expression of GRIN2D mRNA (PMID 29950665)
- [titanium dioxide co-treated with Azoxymethane co-treated with Dextran Sulfate] results in decreased expression of GRK3 mRNA (PMID 29950665)
- [titanium dioxide co-treated with Azoxymethane co-treated with Dextran Sulfate] results in decreased expression of GRM4 mRNA (PMID 29950665)
- [titanium dioxide co-treated with Azoxymethane co-treated with Dextran Sulfate] results in increased expression of GRPR mRNA (PMID 29950665)
- [titanium dioxide co-treated with Azoxymethane co-treated with Dextran Sulfate] results in decreased expression of GSN mRNA (PMID 29950665)
- [titanium dioxide co-treated with Azoxymethane co-treated with Dextran Sulfate] results in increased expression of GSS mRNA (PMID 29950665)
- [titanium dioxide co-treated with Azoxymethane co-treated with Dextran Sulfate] results in increased expression of GSTK1 mRNA (PMID 29950665)
- [titanium dioxide co-treated with Azoxymethane co-treated with Dextran Sulfate] results in increased expression of GSTO1 mRNA (PMID 29950665)
- [titanium dioxide co-treated with Azoxymethane co-treated with Dextran Sulfate] results in increased expression of GSTO2 mRNA (PMID 29950665)
- Resveratrol inhibits the reaction [titanium dioxide results in decreased expression of GSTP3 mRNA] (PMID 31298478)
- [titanium dioxide co-treated with Azoxymethane co-treated with Dextran Sulfate] results in increased expression of GSTT2 mRNA (PMID 29950665)
- [titanium dioxide co-treated with Azoxymethane co-treated with Dextran Sulfate] results in increased expression of GSTT3 mRNA (PMID 29950665)
- [titanium dioxide co-treated with Azoxymethane co-treated with Dextran Sulfate] results in increased expression of GUCA1A mRNA (PMID 29950665)
- [titanium dioxide co-treated with Azoxymethane co-treated with Dextran Sulfate] results in decreased expression of GUCA1B mRNA (PMID 29950665)
- [titanium dioxide co-treated with Azoxymethane co-treated with Dextran Sulfate] results in decreased expression of GUCY2F mRNA (PMID 29950665)
- [titanium dioxide co-treated with Azoxymethane co-treated with Dextran Sulfate] results in decreased expression of GULO mRNA (PMID 29950665)
- [titanium dioxide co-treated with Azoxymethane co-treated with Dextran Sulfate] results in increased expression of GZMA mRNA (PMID 29950665)
- [titanium dioxide co-treated with Azoxymethane co-treated with Dextran Sulfate] results in decreased expression of H2-M11 mRNA (PMID 29950665)
- [titanium dioxide co-treated with Azoxymethane co-treated with Dextran Sulfate] results in decreased expression of H2-M3 mRNA (PMID 29950665)
- [titanium dioxide co-treated with Azoxymethane co-treated with Dextran Sulfate] results in decreased expression of H2-Q8 mRNA (PMID 29950665)
- Resveratrol inhibits the reaction [titanium dioxide results in increased expression of H2-T23 mRNA] (PMID 31298478)
- [titanium dioxide co-treated with Azoxymethane co-treated with Dextran Sulfate] results in decreased expression of H2-T24 mRNA (PMID 29950665)
- [titanium dioxide co-treated with Azoxymethane co-treated with Dextran Sulfate] results in increased expression of HADHB mRNA (PMID 29950665)
- Resveratrol inhibits the reaction [titanium dioxide results in decreased expression of HBB-BS mRNA] (PMID 31298478)
- Resveratrol promotes the reaction [titanium dioxide results in increased expression of HC mRNA] (PMID 31298478)
- [titanium dioxide co-treated with Azoxymethane co-treated with Dextran Sulfate] results in decreased expression of HCAR2 mRNA (PMID 29950665)
- [titanium dioxide co-treated with Azoxymethane co-treated with Dextran Sulfate] results in decreased expression of HCN2 mRNA (PMID 29950665)
- [titanium dioxide co-treated with Azoxymethane co-treated with Dextran Sulfate] results in decreased expression of HCN3 mRNA (PMID 29950665)
- [titanium dioxide co-treated with Azoxymethane co-treated with Dextran Sulfate] results in decreased expression of HCN4 mRNA (PMID 29950665)
- [titanium dioxide co-treated with Azoxymethane co-treated with Dextran Sulfate] results in increased expression of HEPH mRNA (PMID 29950665)
- Resveratrol inhibits the reaction [titanium dioxide results in increased expression of HERPUD1 mRNA] (PMID 31298478)
- [titanium dioxide co-treated with Azoxymethane co-treated with Dextran Sulfate] affects the expression of HES1 mRNA (PMID 29950665)
- Acetylcysteine inhibits the reaction [titanium dioxide results in increased expression of HIF1A protein] (PMID 25406100)
- pimagedine inhibits the reaction [titanium dioxide results in increased expression of HIF1A protein] (PMID 25406100)
- Resveratrol inhibits the reaction [titanium dioxide results in decreased expression of HJURP mRNA] (PMID 31298478)
- [titanium dioxide co-treated with Azoxymethane co-treated with Dextran Sulfate] results in decreased expression of HK3 mRNA (PMID 29950665)
- Grape Seed Proanthocyanidins inhibits the reaction [titanium dioxide results in decreased expression of HMOX1 protein] (PMID 28780322)
- [titanium dioxide co-treated with Azoxymethane co-treated with Dextran Sulfate] results in decreased expression of HMOX1 mRNA (PMID 29950665)
- [titanium dioxide co-treated with Azoxymethane co-treated with Dextran Sulfate] results in increased expression of HNF1A mRNA (PMID 29950665)
- [titanium dioxide co-treated with Azoxymethane co-treated with Dextran Sulfate] results in increased expression of HNF1B mRNA (PMID 29950665)
- [titanium dioxide co-treated with Azoxymethane co-treated with Dextran Sulfate] results in increased expression of HNF4A mRNA (PMID 29950665)
- [titanium dioxide co-treated with Azoxymethane co-treated with Dextran Sulfate] results in increased expression of HNF4G mRNA (PMID 29950665)
- Resveratrol inhibits the reaction [titanium dioxide results in increased expression of HPGD mRNA] (PMID 31298478)
- [titanium dioxide co-treated with Azoxymethane co-treated with Dextran Sulfate] results in increased expression of HPGD mRNA (PMID 29950665)
- Resveratrol promotes the reaction [titanium dioxide results in increased expression of HPX mRNA] (PMID 31298478)
- [titanium dioxide co-treated with Azoxymethane co-treated with Dextran Sulfate] results in decreased expression of HRH3 mRNA (PMID 29950665)
- [titanium dioxide co-treated with Azoxymethane co-treated with Dextran Sulfate] results in decreased expression of HSD11B1 mRNA (PMID 29950665)
- [titanium dioxide co-treated with Azoxymethane co-treated with Dextran Sulfate] results in increased expression of HSD11B2 mRNA (PMID 29950665)
- [titanium dioxide co-treated with Azoxymethane co-treated with Dextran Sulfate] results in decreased expression of HSD17B1 mRNA (PMID 29950665)
- [titanium dioxide co-treated with Azoxymethane co-treated with Dextran Sulfate] results in increased expression of HSD17B6 mRNA (PMID 29950665)
- [titanium dioxide co-treated with Azoxymethane co-treated with Dextran Sulfate] results in decreased expression of HSD3B4 mRNA (PMID 29950665)
- Resveratrol inhibits the reaction [titanium dioxide results in decreased expression of HSD3B5 mRNA] (PMID 31298478)
- Resveratrol inhibits the reaction [titanium dioxide results in increased expression of HSPA1A mRNA] (PMID 31298478)
- Resveratrol inhibits the reaction [titanium dioxide results in increased expression of HSPA1B mRNA] (PMID 31298478)
- 4-phenylbutyric acid inhibits the reaction [titanium dioxide results in increased expression of HSPA5 mRNA] (PMID 31298478)
- 4-phenylbutyric acid inhibits the reaction [titanium dioxide results in increased expression of HSPA5 protein] (PMID 31298478)
- [titanium dioxide co-treated with Azoxymethane co-treated with Dextran Sulfate] results in decreased expression of HSPG2 mRNA (PMID 29950665)
- [titanium dioxide co-treated with Azoxymethane co-treated with Dextran Sulfate] results in decreased expression of HTR1B mRNA (PMID 29950665)
- [titanium dioxide co-treated with Azoxymethane co-treated with Dextran Sulfate] results in increased expression of HTR1D mRNA (PMID 29950665)
- [titanium dioxide co-treated with Azoxymethane co-treated with Dextran Sulfate] affects the expression of HTR4 mRNA (PMID 29950665)
- [titanium dioxide co-treated with Azoxymethane co-treated with Dextran Sulfate] results in decreased expression of HTR7 mRNA (PMID 29950665)
- [titanium dioxide co-treated with Azoxymethane co-treated with Dextran Sulfate] results in decreased expression of ICAM1 mRNA (PMID 29950665)
- [titanium dioxide co-treated with Azoxymethane co-treated with Dextran Sulfate] results in decreased expression of ICAM4 mRNA (PMID 29950665)
- [titanium dioxide co-treated with Azoxymethane co-treated with Dextran Sulfate] results in decreased expression of ICOSL mRNA (PMID 29950665)
- [titanium dioxide co-treated with Azoxymethane co-treated with Dextran Sulfate] results in decreased expression of IFI204 mRNA (PMID 29950665)
- [titanium dioxide co-treated with Azoxymethane co-treated with Dextran Sulfate] results in decreased expression of IFNA5 mRNA (PMID 29950665)
- [titanium dioxide co-treated with Azoxymethane co-treated with Dextran Sulfate] results in decreased expression of IFNAR2 mRNA (PMID 29950665)
- [titanium dioxide co-treated with Azoxymethane co-treated with Dextran Sulfate] results in increased expression of IFNK mRNA (PMID 29950665)
- [titanium dioxide co-treated with Azoxymethane co-treated with Dextran Sulfate] results in decreased expression of IGFBP2 mRNA (PMID 29950665)
- [titanium dioxide co-treated with Azoxymethane co-treated with Dextran Sulfate] results in decreased expression of IGFBP4 mRNA (PMID 29950665)
- [titanium dioxide co-treated with Azoxymethane co-treated with Dextran Sulfate] results in decreased expression of IGFBP6 mRNA (PMID 29950665)
- [titanium dioxide co-treated with Azoxymethane co-treated with Dextran Sulfate] results in increased expression of IHH mRNA (PMID 29950665)
- [titanium dioxide co-treated with Azoxymethane co-treated with Dextran Sulfate] results in decreased expression of IKBKB mRNA (PMID 29950665)
- [titanium dioxide co-treated with Azoxymethane co-treated with Dextran Sulfate] results in decreased expression of IL11 mRNA (PMID 29950665)
- [titanium dioxide co-treated with Azoxymethane co-treated with Dextran Sulfate] results in decreased expression of IL11RA1 mRNA (PMID 29950665)
- [titanium dioxide co-treated with Azoxymethane co-treated with Dextran Sulfate] results in increased expression of IL15 mRNA (PMID 29950665)
- [titanium dioxide co-treated with Azoxymethane co-treated with Dextran Sulfate] results in decreased expression of IL17A mRNA (PMID 29950665)
- [titanium dioxide co-treated with Azoxymethane co-treated with Dextran Sulfate] results in increased expression of IL18 mRNA (PMID 29950665)
- [titanium dioxide co-treated with Azoxymethane co-treated with Dextran Sulfate] results in decreased expression of IL18RAP mRNA (PMID 29950665)
- [titanium dioxide co-treated with Azoxymethane co-treated with Dextran Sulfate] results in decreased expression of IL19 mRNA (PMID 29950665)
- Acetylcysteine inhibits the reaction [titanium dioxide results in increased expression of IL1B mRNA] (PMID 25406100)
- pimagedine inhibits the reaction [titanium dioxide results in increased expression of IL1B mRNA] (PMID 25406100)
- [titanium dioxide co-treated with Azoxymethane co-treated with Dextran Sulfate] results in decreased expression of IL1B mRNA (PMID 29950665)
- titanium dioxide promotes the reaction [lipopolysaccharide, E coli O55-B5 results in increased secretion of IL1B protein] (PMID 27216632)
- titanium dioxide results in increased expression of and results in increased secretion of IL1B protein (PMID 28606428)
- [titanium dioxide co-treated with Azoxymethane co-treated with Dextran Sulfate] results in decreased expression of IL1R1 mRNA (PMID 29950665)
- [titanium dioxide co-treated with Azoxymethane co-treated with Dextran Sulfate] results in decreased expression of IL1R2 mRNA (PMID 29950665)
- [titanium dioxide co-treated with Azoxymethane co-treated with Dextran Sulfate] results in decreased expression of IL20RA mRNA (PMID 29950665)
- [titanium dioxide co-treated with Azoxymethane co-treated with Dextran Sulfate] results in decreased expression of IL20RB mRNA (PMID 29950665)
- [titanium dioxide co-treated with Azoxymethane co-treated with Dextran Sulfate] results in increased expression of IL22RA1 mRNA (PMID 29950665)
- [titanium dioxide co-treated with Azoxymethane co-treated with Dextran Sulfate] results in decreased expression of IL3RA mRNA (PMID 29950665)
- [titanium dioxide co-treated with Azoxymethane co-treated with Dextran Sulfate] results in decreased expression of IL4RA mRNA (PMID 29950665)
- titanium dioxide promotes the reaction [lipopolysaccharide, E coli O55-B5 results in increased secretion of IL6 protein] (PMID 27216632)
- titanium dioxide results in increased expression of and results in increased secretion of IL6 protein (PMID 28606428)
- [titanium dioxide co-treated with Azoxymethane co-treated with Dextran Sulfate] results in decreased expression of IL6ST mRNA (PMID 29950665)
- [titanium dioxide co-treated with Azoxymethane co-treated with Dextran Sulfate] results in decreased expression of IL7R mRNA (PMID 29950665)
- Resveratrol inhibits the reaction [titanium dioxide results in increased expression of ILDR2 mRNA] (PMID 31298478)
- [titanium dioxide co-treated with Azoxymethane co-treated with Dextran Sulfate] results in decreased expression of INHBA mRNA (PMID 29950665)
- [titanium dioxide co-treated with Azoxymethane co-treated with Dextran Sulfate] results in decreased expression of INHBB mRNA (PMID 29950665)
- [titanium dioxide co-treated with Azoxymethane co-treated with Dextran Sulfate] results in decreased expression of INPP5D mRNA (PMID 29950665)
- [titanium dioxide co-treated with Azoxymethane co-treated with Dextran Sulfate] results in decreased expression of INSL5 mRNA (PMID 29950665)
- [titanium dioxide co-treated with Azoxymethane co-treated with Dextran Sulfate] results in decreased expression of IRAK2 mRNA (PMID 29950665)
- Resveratrol inhibits the reaction [titanium dioxide results in increased expression of IRF2BP2 mRNA] (PMID 31298478)
- 4-phenylbutyric acid inhibits the reaction [titanium dioxide results in increased phosphorylation of IRS1 protein] (PMID 31298478)
- [titanium dioxide co-treated with Azoxymethane co-treated with Dextran Sulfate] results in decreased expression of IRS1 mRNA (PMID 29950665)
- [titanium dioxide co-treated with Azoxymethane co-treated with Dextran Sulfate] results in decreased expression of IRX6 mRNA (PMID 29950665)
- [titanium dioxide co-treated with Azoxymethane co-treated with Dextran Sulfate] results in increased expression of ITGA10 mRNA (PMID 29950665)
- [titanium dioxide co-treated with Azoxymethane co-treated with Dextran Sulfate] results in decreased expression of ITGA2B mRNA (PMID 29950665)
- [titanium dioxide co-treated with Azoxymethane co-treated with Dextran Sulfate] results in decreased expression of ITGA4 mRNA (PMID 29950665)
- [titanium dioxide co-treated with Azoxymethane co-treated with Dextran Sulfate] results in decreased expression of ITGA5 mRNA (PMID 29950665)
- [titanium dioxide co-treated with Azoxymethane co-treated with Dextran Sulfate] results in decreased expression of ITGA6 mRNA (PMID 29950665)
- [titanium dioxide co-treated with Azoxymethane co-treated with Dextran Sulfate] results in decreased expression of ITGB1 mRNA (PMID 29950665)
- [titanium dioxide co-treated with Azoxymethane co-treated with Dextran Sulfate] results in decreased expression of ITGB2 mRNA (PMID 29950665)
- [titanium dioxide co-treated with Azoxymethane co-treated with Dextran Sulfate] results in decreased expression of ITGB3 mRNA (PMID 29950665)
- [titanium dioxide co-treated with Azoxymethane co-treated with Dextran Sulfate] results in increased expression of ITGB6 mRNA (PMID 29950665)
- [titanium dioxide co-treated with Azoxymethane co-treated with Dextran Sulfate] results in decreased expression of ITGB8 mRNA (PMID 29950665)
- [titanium dioxide co-treated with Azoxymethane co-treated with Dextran Sulfate] results in increased expression of ITPKA mRNA (PMID 29950665)
- [titanium dioxide co-treated with Azoxymethane co-treated with Dextran Sulfate] results in increased expression of ITPR3 mRNA (PMID 29950665)
- [titanium dioxide co-treated with Azoxymethane co-treated with Dextran Sulfate] results in decreased expression of JAM2 mRNA (PMID 29950665)
- [titanium dioxide co-treated with Azoxymethane co-treated with Dextran Sulfate] results in decreased expression of JAM3 mRNA (PMID 29950665)
- [titanium dioxide co-treated with Azoxymethane co-treated with Dextran Sulfate] results in decreased expression of JAML mRNA (PMID 29950665)
- [titanium dioxide co-treated with Azoxymethane co-treated with Dextran Sulfate] results in decreased expression of KCNAB1 mRNA (PMID 29950665)
- [titanium dioxide co-treated with Azoxymethane co-treated with Dextran Sulfate] results in increased expression of KCNE3 mRNA (PMID 29950665)
- [titanium dioxide co-treated with Azoxymethane co-treated with Dextran Sulfate] results in decreased expression of KCNH2 mRNA (PMID 29950665)
- [titanium dioxide co-treated with Azoxymethane co-treated with Dextran Sulfate] results in decreased expression of KCNJ9 mRNA (PMID 29950665)
- [titanium dioxide co-treated with Azoxymethane co-treated with Dextran Sulfate] results in decreased expression of KCNK4 mRNA (PMID 29950665)
- [titanium dioxide co-treated with Azoxymethane co-treated with Dextran Sulfate] results in increased expression of KCNK5 mRNA (PMID 29950665)
- Resveratrol inhibits the reaction [titanium dioxide results in decreased expression of KEG1 mRNA] (PMID 31298478)
- [titanium dioxide co-treated with Azoxymethane co-treated with Dextran Sulfate] results in increased expression of KISS1 mRNA (PMID 29950665)
